NFYB: pathway-derived functional interactions
Reactome functional interaction network. Organism: Homo sapiens.

NFYB acts on [activation, same complex, shared input] MAX, MYC.
NFYB acts on [expression control, same complex, same reaction] NFYA.
NFYB acts on [expression control, same complex, shared input] SP1.
NFYB acts on [expression control] AKAP8L, APOE, ARID4A, BAZ1B, BCAS3, BRCA1, CAMTA1, CCNL2, CHD8, CNOT3, CREB3L2, CREB3L3, CREB3L4, DLX2, DNM2, E2F3, EIF4A1, ETV4, GATAD2A, GATAD2B, GLO1, HBP1, HLF, HLTF, HMGB2, HNRNPAB, HOMEZ, HOXB2, HSPA5, ING1, ING3, KANSL2, KAT6B, KHSRP, KLF10, MXD1, NFE2L1, NFKBIB, NR5A1, PMF1, PPP1R13L, PRMT1, RBMX, RFX1, RNF6, RPS6KA5, SERTAD1, SETD5, SFPQ, SHC1, SIN3A, SIRT2, SP2, TCERG1, TLE3, TOP2A, UNG, YBX1, ZBTB3, ZBTB5, ZNF101, ZNF107, ZNF138, ZNF143, ZNF253, ZNF267, ZNF273, ZNF280A, ZNF43, ZNF430, ZNF431, ZNF519, ZNF555, ZNF556, ZNF564, ZNF595, ZNF675, ZNF687, ZNF689, ZNF691, ZNF695, ZNF714, ZNF718, ZNF77, ZNF775, ZNF8, ZNF823, ZNF92.
NFYB acts on and is inhibited (-) by [activation, inhibition] MTF1.
NFYB is acted on by [activation] RB1.
NFYB is acted on by [expression control, same complex, shared input] EP300.
NFYB is acted on by [expression control] CEBPA.
NFYB is functionally linked, without direction, to [same complex, same reaction, shared input] CREBBP.
NFYB is functionally linked, without direction, to [same complex, same reaction] NFYC.
NFYB is functionally linked, without direction, to [same complex, shared input] FOXO1, FOXO3, SREBF1, SREBF2, TP53.
NFYB is functionally linked, without direction, to [same complex] HCBF-C.
NFYB is functionally linked, without direction, to [same reaction] ATF4, ATF6, CARM1, CHD9, DDIT3, HELZ2, MED1, NCOA1, NCOA2, NCOA6, PPARA, RXRA, SMARCD3, TBL1X, TBL1XR1, TGS1.